Lipopolysaccharide Biosynthesis / Recycling in Escherichia coli str. K-12 substr. MG1655
Subsystem of iML1515, a genome-scale metabolic model of Escherichia coli str. K-12 substr. MG1655. It holds 72 reactions and 59 genes.

1. Sedoheptulose 7-phosphate isomerase, EC 5.3.1.28
   Sedoheptulose 7-phosphate → D-Glycero-D-manno-heptose 7-phosphate  (cytosol)
   Genes: gmhA [b0222]
   KEGG R05645, R09768; MetaNetX MNXR139387

2. D-glycero-D-manno-heptose 7-phosphate kinase
   ATP + D-Glycero-D-manno-heptose 7-phosphate → ADP + D-Glycero-D-manno-heptose 1,7-bisphosphate + H+  (cytosol)
   Genes: hldE [b3052]
   MetaNetX MNXR143147

3. D-glycero-D-manno-heptose 1,7-bisphosphate phosphatase
   D-Glycero-D-manno-heptose 1,7-bisphosphate + H2O → D-Glycero-D-manno-heptose 1-phosphate + Phosphate  (cytosol)
   Genes: gmhB [b0200]
   MetaNetX MNXR100380

4. D-glycero-D-manno-hepose 1-phosphate adenyltransferase, EC 2.7.7.70
   ATP + D-Glycero-D-manno-heptose 1-phosphate + H+ → ADP-D-glycero-D-manno-heptose + Diphosphate  (cytosol)
   Genes: hldE [b3052]
   Rhea 27468, 27466; KEGG R05644; MetaNetX MNXR100378

5. ADP-D-glycero-D-manno-heptose epimerase, EC 5.1.3.20
   ADP-D-glycero-D-manno-heptose → ADP-L-glycero-D-manno-heptose  (cytosol)
   Genes: rfaD [b3619]
   Rhea 17579, 17578; KEGG R05176; MetaNetX MNXR95551

6. Heptosyltransferase IV (LPS core synthesis), EC 2.4.1.56
   ADP-L-glycero-D-manno-heptose + Glucosyl-glucosyl-galactosyl-glucosyl-inner core oligosaccharide lipid A → ADP + Core oligosaccharide lipid A + H+  (cytosol)
   Genes: waaU [b3623]
   MetaNetX MNXR100607

7. Core oligosaccharide lipid A transport via ABC system (periplasm)
   ATP [cytosol] + Core oligosaccharide lipid A [cytosol] + H2O [cytosol] → ADP [cytosol] + Core oligosaccharide lipid A [periplasm] + H+ [cytosol] + Phosphate [cytosol]
   Genes: msbA [b0914]
   MetaNetX MNXR96844

8. O16 anitgen (x4) ligase (periplasm)
   Core oligosaccharide lipid A + (O16 antigen)x4 undecaprenyl diphosphate → H+ + (O16 antigen)x4 core oligosaccharide lipid A + Undecaprenyl diphosphate  (periplasm)
   Genes: waaL [b3622]
   MetaNetX MNXR143257

9. O16 antigen (x4) core oligosaccharide lipid A transport via ABC system (periplasm to extracellular)
   ATP [cytosol] + H2O [cytosol] + (O16 antigen)x4 core oligosaccharide lipid A [periplasm] → ADP [cytosol] + H+ [cytosol] + (O16 antigen)x4 core oligosaccharide lipid A [extracellular space] + Phosphate [cytosol]
   Genes: lptG [b4262] and lptF [b4261] and lptC [b3199] and lptB [b3201] and lptA [b3200] and lptD [b0054] and lptE [b0641]
   MetaNetX MNXR102075

10. Lipid A core kinase (periplasm)
   Core oligosaccharide lipid A + Undecaprenyl diphosphate → Core oligosaccharide lipid A diphosphate + Undecaprenyl phosphate  (periplasm)
   Genes: lpxT [b2174]
   MetaNetX MNXR96842

11. Core oligosaccharide lipid A diphosphate transport via ABC system (periplasm to extracellular)
   ATP [cytosol] + Core oligosaccharide lipid A diphosphate [periplasm] + H2O [cytosol] → ADP [cytosol] + Core oligosaccharide lipid A diphosphate [extracellular space] + H+ [cytosol] + Phosphate [cytosol]
   Genes: lptG [b4262] and lptF [b4261] and lptC [b3199] and lptB [b3201] and lptA [b3200] and lptD [b0054] and lptE [b0641]
   MetaNetX MNXR96843

12. Undecaprenyl phosphate transport (cytoplasm to periplasm)
   Undecaprenyl phosphate [periplasm] → Undecaprenyl phosphate [cytosol]
   MetaNetX MNXR105045

13. Undecaprenyl phosphate-L-Ara4FN transferase
   Undecaprenyl phosphate + Uridine 5''-diphospho-{beta}-4-deoxy-4-formamido-L-arabinose → Undecaprenyl phosphate-4-amino-4-formyl-L-arabinose + UDP  (cytosol)
   Genes: arnC [b2254]
   MetaNetX MNXR105133

14. Undecaprenyl phosphate-L-Ara4FN formylase
   H2O + Undecaprenyl phosphate-4-amino-4-formyl-L-arabinose → Formate + Undecaprenyl phosphate-4-amino-4-deoxy-L-arabinose  (cytosol)
   Genes: arnD [b2256]
   MetaNetX MNXR105132

15. Transport (cytoplasm to periplasm)
   Undecaprenyl phosphate-4-amino-4-deoxy-L-arabinose [cytosol] → Undecaprenyl phosphate-4-amino-4-deoxy-L-arabinose [periplasm]
   Genes: arnF [b2258] and arnE [b4544]
   MetaNetX MNXR105114

16. 4-amino-4-deoxy-L-arabinotransferase (LPS lipid A modification, periplasmic face of membrane))
   Core oligosaccharide lipid A + Undecaprenyl phosphate-4-amino-4-deoxy-L-arabinose → 4-Amino-4-deoxy-L-arabinose modified core oligosaccharide lipid A + Undecaprenyl phosphate  (periplasm)
   Genes: arnT [b2257]
   MetaNetX MNXR100954

17. Arabinose modified core oligosaccharide lipid A transport via ABC system (periplasm to extracellular)
   4-Amino-4-deoxy-L-arabinose modified core oligosaccharide lipid A [periplasm] + ATP [cytosol] + H2O [cytosol] → 4-Amino-4-deoxy-L-arabinose modified core oligosaccharide lipid A [extracellular space] + ADP [cytosol] + H+ [cytosol] + Phosphate [cytosol]
   Genes: lptG [b4262] and lptF [b4261] and lptC [b3199] and lptB [b3201] and lptA [b3200] and lptD [b0054] and lptE [b0641]
   MetaNetX MNXR95378

18. Enterobacterial common antigen (x4) O-antigen ligase (periplasm)
   Core oligosaccharide lipid A + (enterobacterial common antigen)x4 undecaprenyl-diphosphate → (enterobacterial common antigen)x4 core oligosaccharide lipid A + H+ + Undecaprenyl diphosphate  (periplasm)
   Genes: waaL [b3622]
   MetaNetX MNXR142825

19. Enterobacterial common antigen (x4) core oligosaccharide lipid A transport via ABC system (periplasm to extracellular)
   ATP [cytosol] + (enterobacterial common antigen)x4 core oligosaccharide lipid A [periplasm] + H2O [cytosol] → ADP [cytosol] + (enterobacterial common antigen)x4 core oligosaccharide lipid A [extracellular space] + H+ [cytosol] + Phosphate [cytosol]
   Genes: lptG [b4262] and lptF [b4261] and lptC [b3199] and lptB [b3201] and lptA [b3200] and lptD [b0054] and lptE [b0641]
   MetaNetX MNXR97871

20. Core oligosaccharide lipid A transport via ABC system (periplasm to extracellular)
   ATP [cytosol] + Core oligosaccharide lipid A [periplasm] + H2O [cytosol] → ADP [cytosol] + Core oligosaccharide lipid A [extracellular space] + H+ [cytosol] + Phosphate [cytosol]
   Genes: lptE [b0641] and lptA [b3200] and lptG [b4262] and lptB [b3201] and lptC [b3199] and lptD [b0054] and lptF [b4261]
   MetaNetX MNXR96845

21. Core oligosaccharide lipid A:hexadecanoate transferase (n-C16:0) (extracellular membrane)
   Core oligosaccharide lipid A + H+ + Hexadecanoate (n-C16:0) → H2O + Hepta-acylated core oligosaccharide lipid A (E. coli)  (extracellular space)
   Genes: pagP [b0622]
   MetaNetX MNXR101078

22. Heptosyltransferase I (LPS core synthesis), EC 2.4
   ADP-L-glycero-D-manno-heptose + KDO(2)-lipid (A) → ADP + H+ + Heptosyl-kdo2-lipidA  (cytosol)
   Genes: waaC [b3621]
   Rhea 28404, 28405; MetaNetX MNXR100602

23. Heptosyltransferase II (LPS core synthesis), EC 2
   ADP-L-glycero-D-manno-heptose + Heptosyl-kdo2-lipidA → ADP + H+ + Heptosyl-heptosyl-kdo2-lipidA  (cytosol)
   Genes: waaF [b3620]
   Rhea 28539, 28540; MetaNetX MNXR100604

24. LPS heptose kinase I (LPS core synthesis)
   ATP + Heptosyl-heptosyl-kdo2-lipidA → ADP + H+ + Phospho-heptosyl-heptosyl-kdo2-lipidA  (cytosol)
   Genes: waaP [b3630]
   MetaNetX MNXR138511

25. Heptosyltransferase III (LPS core synthesis)
   ADP-L-glycero-D-manno-heptose + Phospho-heptosyl-heptosyl-kdo2-lipidA → ADP + H+ + Heptosyl-phospho-heptosyl-heptosyl-kdo2-lipidA  (cytosol)
   Genes: waaQ [b3632]
   MetaNetX MNXR100606

26. LPS heptose kinase II (LPS core synthesis)
   ATP + Heptosyl-phospho-heptosyl-heptosyl-kdo2-lipidA → ADP + H+ + Phospho-heptosyl-phospho-heptosyl-heptosyl-kdo2-lipidA  (cytosol)
   Genes: waaY [b3625]
   MetaNetX MNXR138512

27. 3-deoxy-D-manno-octulosonic acid transferase III (LPS core biosynthesis)
   CMP-3-deoxy-D-manno-octulosonate + Phospho-heptosyl-phospho-heptosyl-heptosyl-kdo2-lipidA → CMP + H+ + Kdo-phospho-heptosyl-phospho-heptosyl-heptosyl-kdo2-lipidA  (cytosol)
   Genes: waaZ [b3624]
   MetaNetX MNXR101686

28. Rhamnosyltransferase I (LPS core biosynthesis)
   DTDP-L-rhamnose + Kdo-phospho-heptosyl-phospho-heptosyl-heptosyl-kdo2-lipidA → DTDP + H+ + Inner core oligosaccharide lipid A (E coli)  (cytosol)
   Genes: waaS [b3629]
   MetaNetX MNXR104025

29. Glucosyltransferase I (LPS core synthesis)
   Inner core oligosaccharide lipid A (E coli) + UDPglucose → Glucosyl-inner core oligosaccharide lipid A + H+ + UDP  (cytosol)
   Genes: waaG [b3631]
   MetaNetX MNXR143137

30. Galactosyltransferase I (LPS core synthesis)
   Glucosyl-inner core oligosaccharide lipid A + UDPglucose → Galactosyl-glucosyl-inner core oligosaccharide lipid A + H+ + UDP  (cytosol)
   Genes: waaB [b3628]
   MetaNetX MNXR143120

31. Glucosyltransferase II (LPS core synthesis)
   Galactosyl-glucosyl-inner core oligosaccharide lipid A + UDPglucose → Glucosyl-galactosyl-glucosyl-inner core oligosaccharide lipid A + H+ + UDP  (cytosol)
   Genes: waaO [b3627]
   MetaNetX MNXR143138

32. Glucosyltransferase III (LPS core synthesis)
   Glucosyl-galactosyl-glucosyl-inner core oligosaccharide lipid A + UDPglucose → Glucosyl-glucosyl-galactosyl-glucosyl-inner core oligosaccharide lipid A + H+ + UDP  (cytosol)
   Genes: waaJ [b3626]
   MetaNetX MNXR143139

33. 3-deoxy -D-manno-octulosonic -acid 8-phosphate synthase, EC 2.5.1.55
   D-Arabinose 5-phosphate + H2O + Phosphoenolpyruvate → 3-Deoxy-D-manno-octulosonate 8-phosphate + Phosphate  (cytosol)
   Genes: kdsA [b1215]
   Rhea 14054, 14053; KEGG R03254; MetaNetX MNXR141202

34. 3-deoxy-manno-octulosonate-8-phosphatase, EC 3.1.3.45
   H2O + 3-Deoxy-D-manno-octulosonate 8-phosphate → 3-Deoxy-D-manno-2-octulosonate + Phosphate  (cytosol)
   Genes: kdsC [b3198]
   Rhea 11501, 11503; MetaNetX MNXR141191

35. 3-deoxy-manno-octulosonate cytidylyltransferase, EC 2.7.7.38
   CTP + 3-Deoxy-D-manno-2-octulosonate → CMP-3-deoxy-D-manno-octulosonate + Diphosphate  (cytosol)
   Genes: kdsB [b0918]
   Rhea 23449, 23448; MetaNetX MNXR100932

36. 3-deoxy-D-manno-octulosonic acid transferase, EC 2.4.99.12
   CMP-3-deoxy-D-manno-octulosonate + 2,3,2'3'-Tetrakis(beta-hydroxymyristoyl)-D-glucosaminyl-1,6-beta-D-glucosamine 1,4'-bisphosphate → CMP + H+ + KDO-lipid IV(A)  (cytosol)
   Genes: waaA [b3633]
   Rhea 28067, 28068; KEGG R04658; MetaNetX MNXR101683

37. 3-deoxy-D-manno-octulosonic acid transferase, EC 2.4.99.13
   CMP-3-deoxy-D-manno-octulosonate + KDO-lipid IV(A) → CMP + H+ + KDO(2)-lipid IV(A)  (cytosol)
   Genes: waaA [b3633]
   Rhea 28063, 28062; KEGG R05074, R06285; MetaNetX MNXR101684

38. Endotoxin Synthesis (lauroyl transferase), EC 2.3.1.241
   Dodecanoyl-ACP (n-C12:0ACP) + KDO(2)-lipid IV(A) → Acyl carrier protein + KDO(2)-lipid IV(A) with laurate  (cytosol)
   Genes: lpxL [b1054]
   MetaNetX MNXR97899

39. UDP-N-acetylglucosamine acyltransferase, EC 2.3.1.129
   (R)-3-Hydroxytetradecanoyl-[acyl-carrier protein] + UDP-N-acetyl-D-glucosamine ⇌ Acyl carrier protein + UDP-3-O-(3-hydroxytetradecanoyl)-N-acetylglucosamine  (cytosol)
   Genes: acpP [b1094] and lpxA [b0181]
   KEGG R04567; MetaNetX MNXR105028

40. UDP-3-O-acetylglucosamine deacetylase, EC 3.5.1.108
   H2O + UDP-3-O-(3-hydroxytetradecanoyl)-N-acetylglucosamine → Acetate + UDP-3-O-(3-hydroxytetradecanoyl)-D-glucosamine  (cytosol)
   Genes: lpxC [b0096]
   Rhea 25212, 25209; KEGG R04587; MetaNetX MNXR105110

41. UDP-3-O-(3-hydroxymyristoyl)glucosamine acyltransferase, EC 2.3.1.191
   (R)-3-Hydroxytetradecanoyl-[acyl-carrier protein] + UDP-3-O-(3-hydroxytetradecanoyl)-D-glucosamine → Acyl carrier protein + H+ + UDP-2,3-bis(3-hydroxytetradecanoyl)glucosamine  (cytosol)
   Genes: lpxD [b0179]
   KEGG R04550; MetaNetX MNXR105007

42. UDP-sugar hydrolase, EC 3.6.1.54
   H2O + UDP-2,3-bis(3-hydroxytetradecanoyl)glucosamine → 2 H+ + 2,3-Bis(3-hydroxytetradecanoyl)-beta-D-glucosaminyl 1-phosphate + UMP  (cytosol)
   Genes: lpxH [b0524]
   Rhea 25216, 25215; KEGG R04549; MetaNetX MNXR105170

43. Lipid A disaccaride synthase, EC 2.4.1.182
   2,3-Bis(3-hydroxytetradecanoyl)-beta-D-glucosaminyl 1-phosphate + UDP-2,3-bis(3-hydroxytetradecanoyl)glucosamine → H+ + Lipid A Disaccharide + UDP  (cytosol)
   Genes: lpxB [b0182]
   Rhea 22668, 22669; KEGG R04606; MetaNetX MNXR101119

44. Tetraacyldisaccharide 4'kinase, EC 2.7.1.130
   ATP + Lipid A Disaccharide → ADP + H+ + 2,3,2'3'-Tetrakis(beta-hydroxymyristoyl)-D-glucosaminyl-1,6-beta-D-glucosamine 1,4'-bisphosphate  (cytosol)
   Genes: lpxK [b0915]
   Rhea 20702, 20701; KEGG R04657; MetaNetX MNXR104762

45. Endotoxin Synthesis (myristoyl transferase), EC 2.3.1.243
   KDO(2)-lipid IV(A) with laurate + Myristoyl-ACP (n-C14:0ACP) → Acyl carrier protein + KDO(2)-lipid (A)  (cytosol)
   Genes: lpxM [b1855]
   MetaNetX MNXR97901

46. Lipid A transport via ABC system (periplasm)
   ATP [cytosol] + H2O [cytosol] + KDO(2)-lipid (A) [cytosol] → ADP [cytosol] + H+ [cytosol] + KDO(2)-lipid (A) [periplasm] + Phosphate [cytosol]
   Genes: msbA [b0914]
   Rhea 35251, 35254; MetaNetX MNXR101082

47. Phosphoethanolamine transferase (c-C16:1)
   KDO(2)-lipid (A) + Phosphatidylethanolamine (dihexadec-9enoyl, n-C16:1) → 1,2-Diacyl-sn-glycerol (dihexadec-9-enoyl, n-C16:1) + Phosphoethanolamine KDO(2)-lipid (A)  (periplasm)
   Genes: eptB [b3546]
   MetaNetX MNXR102499

48. Phosphoethanolamine lipid A transport via ABC system (periplasm to extracellular)
   ATP [cytosol] + Phosphoethanolamine KDO(2)-lipid (A) [periplasm] + H2O [cytosol] → ADP [cytosol] + Phosphoethanolamine KDO(2)-lipid (A) [extracellular space] + H+ [cytosol] + Phosphate [cytosol]
   Genes: lptG [b4262] and lptF [b4261] and lptC [b3199] and lptB [b3201] and lptA [b3200] and lptD [b0054] and lptE [b0641]
   MetaNetX MNXR97922

49. Lipid A transport via ABC system (periplasm to extracellular)
   ATP [cytosol] + H2O [cytosol] + KDO(2)-lipid (A) [periplasm] → ADP [cytosol] + H+ [cytosol] + KDO(2)-lipid (A) [extracellular space] + Phosphate [cytosol]
   Genes: lptG [b4262] and lptF [b4261] and lptC [b3199] and lptB [b3201] and lptA [b3200] and lptD [b0054] and lptE [b0641]
   MetaNetX MNXR101083

50. Lipid A:hexadecanoate transferase (n-C16:0) (extracellular membrane)
   H+ + Hexadecanoate (n-C16:0) + KDO(2)-lipid (A) → H2O + Hepta-acylated KDO(2)-lipid (A)  (extracellular space)
   Genes: pagP [b0622]
   MetaNetX MNXR101079

51. Phosphoethanolamine transferase (c-C16:1)
   KDO(2)-lipid (A) + Phosphatidylethanolamine (dioctadec-11-enoyl, n-C18:1) → 1,2-Diacyl-sn-glycerol (dioctadec-11-enoyl, n-C18:1) + Phosphoethanolamine KDO(2)-lipid (A)  (periplasm)
   Genes: eptB [b3546]
   MetaNetX MNXR102500

52. Endotoxin Synthesis (palmitoleoyl ACP)
   Cis-hexadec-9-enoyl-[acyl-carrier protein] (n-C16:1) + KDO(2)-lipid IV(A) → Acyl carrier protein + KDO(2)-lipid IV(A) with palmitoleoyl  (cytosol)
   Genes: lpxP [b2378]
   MetaNetX MNXR97903

53. Endotoxin Synthesis (myristoyl transferase)
   KDO(2)-lipid IV(A) with palmitoleoyl + Myristoyl-ACP (n-C14:0ACP) → Acyl carrier protein + Cold adapted KDO(2)-lipid (A)  (cytosol)
   Genes: lpxM [b1855]
   MetaNetX MNXR97904

54. Lipid (cold) A transport via ABC system (periplasm)
   ATP [cytosol] + H2O [cytosol] + Cold adapted KDO(2)-lipid (A) [cytosol] → ADP [cytosol] + H+ [cytosol] + Cold adapted KDO(2)-lipid (A) [periplasm] + Phosphate [cytosol]
   Genes: msbA [b0914]
   MetaNetX MNXR101077

55. Cold lipid A transport via ABC system (periplasm to extracellular)
   ATP [cytosol] + H2O [cytosol] + Cold adapted KDO(2)-lipid (A) [periplasm] → ADP [cytosol] + H+ [cytosol] + Cold adapted KDO(2)-lipid (A) [extracellular space] + Phosphate [cytosol]
   Genes: lptG [b4262] and lptF [b4261] and lptC [b3199] and lptB [b3201] and lptA [b3200] and lptD [b0054] and lptE [b0641]
   MetaNetX MNXR96766

56. Enterobacterial common antigen transferase (flippase, cytoplasm to periplasm)
   Undecaprenyl-diphospho N-acetylglucosamine-N-acetylmannosaminuronate-N-acetamido-4,6-dideoxy-D-galactose [cytosol] → Undecaprenyl-diphospho N-acetylglucosamine-N-acetylmannosaminuronate-N-acetamido-4,6-dideoxy-D-galactose [periplasm]
   Genes: wzxE [b3792]
   MetaNetX MNXR97878

57. Enterobacterial common antigen polymerase (periplasm)
   2 Undecaprenyl-diphospho N-acetylglucosamine-N-acetylmannosaminuronate-N-acetamido-4,6-dideoxy-D-galactose → (enterobacterial common antigen)x2 undecaprenyl-diphosphate + H+ + Undecaprenyl diphosphate  (periplasm)
   Genes: wzzE [b3785] and wzyE [b3793]
   MetaNetX MNXR97874

58. Enterobacterial common antigen polymerase (periplasm)
   (enterobacterial common antigen)x2 undecaprenyl-diphosphate + Undecaprenyl-diphospho N-acetylglucosamine-N-acetylmannosaminuronate-N-acetamido-4,6-dideoxy-D-galactose → (enterobacterial common antigen)x3 undecaprenyl-diphosphate + H+ + Undecaprenyl diphosphate  (periplasm)
   Genes: wzzE [b3785] and wzyE [b3793]
   MetaNetX MNXR142826

59. Enterobacterial common antigen polymerase (periplasm)
   (enterobacterial common antigen)x3 undecaprenyl-diphosphate + Undecaprenyl-diphospho N-acetylglucosamine-N-acetylmannosaminuronate-N-acetamido-4,6-dideoxy-D-galactose → (enterobacterial common antigen)x4 undecaprenyl-diphosphate + H+ + Undecaprenyl diphosphate  (periplasm)
   Genes: wzzE [b3785] and wzyE [b3793]
   MetaNetX MNXR142827

60. Rhamanosyl-N-acetylglucosamyl-undecaprenyl diphosphate O-acetyltransferase (LPS O16 antigen biosynthesis)
   Acetyl-CoA + Rhamanosyl-N-acetylglucosamyl-undecaprenyl diphosphate → O-acetyl-rhamanosyl-N-acetylglucosamyl-undecaprenyl diphosphate + Coenzyme A  (cytosol)
   Genes: wbbJ [b2033]
   MetaNetX MNXR102081

61. Glucosyltransferase I (LPS O16 antigen biosynthesis)
   O-acetyl-rhamanosyl-N-acetylglucosamyl-undecaprenyl diphosphate + UDPglucose → Glucosyl-O-acetyl-rhamanosyl-N-acetylglucosamyl-undecaprenyl diphosphate + H+ + UDP  (cytosol)
   Genes: wbbK [b2032]
   MetaNetX MNXR143258

62. Galactofuranosyltransferase (LPS O16 antigen biosynthesis)
   Glucosyl-O-acetyl-rhamanosyl-N-acetylglucosamyl-undecaprenyl diphosphate + UDP-D-galacto-1,4-furanose → Galactofuranosyl-glucosyl-O-acetyl-rhamanosyl-N-acetylglucosamyl-undecaprenyl diphosphate + H+ + UDP  (cytosol)
   Genes: wbbI [b2034]
   MetaNetX MNXR102085

63. Glucosyltransferase II (LPS O16 antigen biosynthesis)
   Galactofuranosyl-glucosyl-O-acetyl-rhamanosyl-N-acetylglucosamyl-undecaprenyl diphosphate + UDPglucose → H+ + O16 antigen undecaprenyl diphosphate + UDP  (cytosol)
   MetaNetX MNXR143259

64. O16 antigen (flippase, cytoplasm to periplasm)
   O16 antigen undecaprenyl diphosphate [cytosol] → O16 antigen undecaprenyl diphosphate [periplasm]
   Genes: rfbX [b2037]
   MetaNetX MNXR102082

65. O16 antigen polymerase (periplasm)
   (O16 antigen)x2 undecaprenyl diphosphate + O16 antigen undecaprenyl diphosphate → H+ + (O16 antigen)x3 undecaprenyl diphosphate + Undecaprenyl diphosphate  (periplasm)
   Genes: wzzB [b2027] and wbbH [b2035]
   MetaNetX MNXR138661

66. O16 antigen polymerase (periplasm)
   (O16 antigen)x3 undecaprenyl diphosphate + O16 antigen undecaprenyl diphosphate → H+ + (O16 antigen)x4 undecaprenyl diphosphate + Undecaprenyl diphosphate  (periplasm)
   Genes: wzzB [b2027] and wbbH [b2035]
   MetaNetX MNXR138662

67. O16 antigen polymerase (periplasm)
   2 O16 antigen undecaprenyl diphosphate → H+ + (O16 antigen)x2 undecaprenyl diphosphate + Undecaprenyl diphosphate  (periplasm)
   Genes: wzzB [b2027] and wbbH [b2035]
   MetaNetX MNXR102078

68. UDP-glucuronate C-4'' decarboxylase, EC 1.1.1.305
   Nicotinamide adenine dinucleotide + UDP-D-glucuronate → CO2 + Nicotinamide adenine dinucleotide - reduced + UDP-4-keto-pyranose  (cytosol)
   Genes: arnA [b2255]
   Rhea 24703, 24705; KEGG R07658; MetaNetX MNXR105064

69. UDP-4''-ketopentose:UDP-4-amino-4-deoxy-L-arabinose aminotransferase, EC 2.6.1.87
   L-Glutamate + UDP-4-keto-pyranose ⇌ 2-Oxoglutarate + Uridine 5''-diphospho-{beta}-4-deoxy-4-amino-L-arabinose  (cytosol)
   Genes: arnB [b2253]
   Rhea 24712, 24710; KEGG R07659; MetaNetX MNXR105074

70. UDP-L-Ara4N formyltransferase, EC 2.1.2.13
   10-Formyltetrahydrofolate + Uridine 5''-diphospho-{beta}-4-deoxy-4-amino-L-arabinose → H+ + 5,6,7,8-Tetrahydrofolate + Uridine 5''-diphospho-{beta}-4-deoxy-4-formamido-L-arabinose  (cytosol)
   Genes: arnA [b2255]
   Rhea 24708, 24706; KEGG R07660; MetaNetX MNXR105113

71. KDO(2)-lipid IV A transport via ABC system (periplasm to extracellular)
   ATP [cytosol] + H2O [cytosol] + KDO(2)-lipid IV(A) [periplasm] → ADP [cytosol] + H+ [cytosol] + KDO(2)-lipid IV(A) [extracellular space] + Phosphate [cytosol]
   Genes: lptG [b4262] and lptF [b4261] and lptC [b3199] and lptB [b3201] and lptA [b3200] and lptD [b0054] and lptE [b0641]
   MetaNetX MNXR100900

72. 3-hydroxybenzoyl-CoA thioesterase
   3-hydroxybenzoyl-CoA + H2O → 3-Hydroxybenzoate + Coenzyme A  (cytosol)
   Genes: entH [b0597]